Hspa1a-Slc5a1 complex
Organism: Sus scrofa
Source: CORUM 5.0

Subunits:
HSPA1A
SLC5A1